# Parachlorophenol, camphorated
KEGG drug D05357

Properties
* Formula: C10H16O. C6H5ClO
* Exact mass: 280.1230
* Mol weight: 280.79

Efficacy
* Anti-infective (topical, dental)

Cross-references
* CAS: 8003-18-7
* PubChem: 47207038
* LigandBox: D05357
